Pathway figure: Hypothalamic-pituitary-adrenal axis dynamics stress response and recovery
Paper: Neuropeptides in the Management of Alzheimer’s Disease: From Pathophysiology to Therapeutic Opportunities. Shraddha Tiwari, et al. Int J Mol Sci. 2026 Apr;27(7). PMC13073722, F4
Possible Homo sapiens genes, matched automatically to the figure's text: TNF, AVP, UCN

Caption: Hypothalamic-pituitary-adrenal axis dynamics stress response and recovery. (A) Activation: Hypothalamic CRF and cytokines drive ACTH and adrenal glucocorticoid secretion. (B) Resilience: ICER and SOCS-3 provide negative feedback on CRF synthesis, while the urocortin-CRF2 pathway mediates adaptive coping mechanisms. Modulation of these regulatory elements offers therapeutic potential for stress-related pathologies [82]
